Caption: Model for membrane fusion-induced host cell signaling. The reciprocal relationship between AKT1 and the ERK/MAPK pathway during HNFV-HepG2 cell fusion is simplified in this schematic model. The impairment of AKT activation by HN protein contact with target cells (through terminal sialic acid [TSA] receptors of HepG2 cells) prevents the phosphorylation of F protein and allows complete fusion (hemifusion and core mixing) catalyzed by F protein (with F bound to ASGPR of HepG2 cells). Meanwhile, stress during the hemifusion state (lipid mixing) induces the ERK/MAPK pathway through ceramide synthesis, which in turn supports membrane fusion through ezrin-induced actin depolymerization. Ceramide-activated PP2A seems to lie at the crossing of two opposing pathways, with one supporting the fusion event (Raf/ERK/MAPK) and the other inhibiting it (AKT).
Paper: Reciprocal Regulation of AKT and MAP Kinase Dictates Virus-Host Cell Fusion  . Nishi R. Sharma, et al. J Virol. 2010 May;84(9):4366-4382. PMC2863742, F12
Pathway figure: Membrane fusion-induced host cell signaling
